CD300C
Organism: Homo sapiens
Identifier: Q08708
Protein name: CMRF35-like molecule 6

Regulation collected from pathway and interaction resources:
- PTPRO (Receptor-type tyrosine-protein phosphatase O) acts on CD300C [Cellinker; PMID 32589946]

Intercellular roles and location: adhesion, cell adhesion, cell surface, plasma membrane, plasma membrane transmembrane, receptor, transmembrane, transmembrane predicted